ZBTB33: innate immunity interactions
Curated in InnateDB. Organism: Homo sapiens.

- ZBTB33 interacts with ELAVL1 (physical association; ZBTB33 rna). anti bait coimmunoprecipitation, epithelial cell, cervical cancer cell line, PMID 19322201
- ZBTB33 interacts with Stat3 (physical association). pull down, epithelial cell, embryonic kidney cell line, PMID 24013128